Curated chemical-gene interactions, Comparative Toxicogenomics Database
Organism: Tetronarce californica

Effects on cell and tissue processes:
- the compound results in increased negative regulation of acetylcholine-gated cation channel activity, in Electric Organ, Cell Membrane (PMID 29024789)
- MB327 analog inhibits the reaction [the compound results in increased negative regulation of acetylcholine-gated cation channel activity], in Electric Organ, Cell Membrane (PMID 29024789)
- MB327 inhibits the reaction [the compound results in increased negative regulation of acetylcholine-gated cation channel activity], in Electric Organ, Cell Membrane (PMID 29024789)

Compound: Carbachol (MeSH D002217)
